Reaction: 2 a reduced ferredoxin [iron-sulfur] cluster + 2 H(+) + O2 + luteothin = 2 an oxidized ferredoxin [iron-sulfur] cluster + (7R)-7-Hydroxyluteothin + H2O
Mass and charge balanced.
Compounds:
- a reduced ferredoxin [iron-sulfur] cluster (MNXM169; metacycM:Reduced-ferredoxins), Fe2S2*8, charge 1, SMILES [*][*][Fe+2]1([*][*])[S-2][Fe+3]([*][*])([*][*])[S-2]1
- H(+) (MNXM1; mnx:PROTON), H, charge 1, SMILES [H+]
- O2 (MNXM735438; chebi:15379), O2, charge 0, SMILES O=O
- luteothin (MNXM746882; chebi:142840), C22H25NO5, charge 0, SMILES COC1=C(C)C(=O)C(C)=C(CC/C(C)=C/C(C)=C/C2=CC=C([N+](=O)[O-])C=C2)O1
- an oxidized ferredoxin [iron-sulfur] cluster (MNXM178; metacycM:Oxidized-ferredoxins), Fe2S2*8, charge 2, SMILES [*][*][Fe+3]1([*][*])[S-2][Fe+3]([*][*])([*][*])[S-2]1
- (7R)-7-Hydroxyluteothin (MNXM814735; keggC:C22080), C22H25NO6, charge 0, SMILES COC1=C(C)C(=O)C(C)=C([C@H](O)C/C(C)=C/C(C)=C/C2=CC=C([N+](=O)[O-])C=C2)O1
- H2O (WATER; mnx:WATER), H2O, charge 0, SMILES [H]O[H]

The same reaction in each source database:
- KEGG: Luteothin + 2 Reduced ferredoxin + Oxygen + 2 H+ <=> (7R)-7-Hydroxyluteothin + 2 Oxidized ferredoxin + H2O
- MetaCyc: luteothin + dioxygen + 2 a reduced ferredoxin [iron-sulfur] cluster + 2 H+ => (7R)-7-hydroxyluteothin + H2O + 2 an oxidized ferredoxin [iron-sulfur] cluster

Names: luteothin monooxygenase
EC numbers: 1.14.15.37 (luteothin monooxygenase)
Source identifiers: KEGG R12325, MetaCyc RXN-20211
MetaNetX MNXR163779
